Reaction: diphosphate (MNXM11) + an L-tyrosyl-[tRNAPhe] (MNXM1563153) + AMP (MNXM728294) = ATP (MNXM3) + L-tyrosine (MNXM76) + a tRNAPhe (MNXM90753)
Not balanced or not checked.
Compounds:
- diphosphate (MNXM11; chebi:33019), HO7P2, charge -3, SMILES [H]OP(=O)([O-])OP(=O)([O-])[O-]
- an L-tyrosyl-[tRNAPhe] (MNXM1563153; metacycM:Tyr-tRNAPhe), C37H44N12O23P3*, charge -2, SMILES [*]OP(=O)([O-])OC[C@H]1O[C@@H](N2C=CC(N)=NC2=O)[C@H](O)[C@@H]1OP(=O)([O-])OC[C@H]1O[C@@H](N2C=CC(N)=NC2=O)[C@H](O)[C@@H]1OP(=O)([O-])OC[C@H]1O[C@@H](N2C=NC3=C(N)N=CN=C32)[C@H](OC(=O)[C@@H]([NH3+])CC2=CC=C(O)C=C2)[C@@H]1O
- AMP (MNXM728294; chebi:456215), C10H12N5O7P, charge -2, SMILES NC1=NC=NC2=C1N=CN2[C@@H]1O[C@H](COP(=O)([O-])[O-])[C@@H](O)[C@H]1O
- ATP (MNXM3; chebi:30616), C10H12N5O13P3, charge -4, SMILES NC1=NC=NC2=C1N=CN2[C@@H]1O[C@H](COP(=O)([O-])OP(=O)([O-])OP(=O)([O-])[O-])[C@@H](O)[C@H]1O
- L-tyrosine (MNXM76; chebi:58315), C9H11NO3, charge 0, SMILES [NH3+][C@@H](CC1=CC=C(O)C=C1)C(=O)[O-]
- a tRNAPhe (MNXM90753; metacycM:PHE-tRNAs), C28H34N11O21P3*, charge -3, SMILES [*]OP(=O)([O-])OC[C@H]1O[C@@H](N2C=CC(N)=NC2=O)[C@H](O)[C@@H]1OP(=O)([O-])OC[C@H]1O[C@@H](N2C=CC(N)=NC2=O)[C@H](O)[C@@H]1OP(=O)([O-])OC[C@H]1O[C@@H](N2C=NC3=C(N)N=CN=C32)[C@H](O)[C@@H]1O

The same reaction in each source database:
- MetaCyc: a tRNAPhe + L-tyrosine + ATP => an L-tyrosyl-[tRNAPhe] + diphosphate + AMP

Names: phenylalanine--tRNA ligase
EC numbers: 6.1.1.20 (phenylalanine--tRNA ligase)
Source identifiers: MetaCyc RXN-23957
MetaNetX MNXR200425
